EC 1.14.13.195: L-ornithine N5-monooxygenase (NADPH) (BRENDA)
Reaction: L-ornithine + NADPH + H+ + O2 = N5-hydroxy-L-ornithine + NADP+ + H2O
Class: Oxidoreductases > Acting on paired donors, with incorporation or reduction of molecular oxygen > With NADH or NADPH as one donor, and incorporation of one atom of oxygen into the other donor
Synonyms: Af-OMO, CchB, flavin-dependent monooxygenase, L-Orn N5-oxygenase, L-ornithine N5-hydroxylase, L-ornithine-Ndelta-oxygenase, monooxygenase EtcB, omega-amino acid monooxygenase, ornithine hydroxylase, ornithine N5-monooxygenase, PsbA, PvdA, SidA, siderophore A
BRENDA pathways: ornithine metabolism
MetaCyc pathways: (3S)-diazinane-3-carboxylate biosynthesis; ferrichrome A biosynthesis; pyoverdine I biosynthesis

Putignani, L.; Ambrosi, C.; Ascenzi, P.; Visca, P. Expression of L-ornithine Ndelta-oxygenase (PvdA) in fluorescent Pseudomonas species: an immunochemical and in silico study (2004), Biochem. Biophys. Res. Commun., 313, 245-257.
Organisms: Burkholderia cepacia, Ralstonia solanacearum, Pseudomonas aeruginosa, Pseudomonas fluorescens, Pseudomonas putida, Pseudomonas syringae
Protein: gene pvdA [Burkholderia cepacia, Ralstonia solanacearum]; pvdA (Q51548) (several clinical isolates, gene pvdA) [Pseudomonas aeruginosa]; strains B10 and PF, gene pvdA [Pseudomonas fluorescens]; strain KT2440, no activity in strain WCS358, gene pvdA [Pseudomonas putida]; pv. syringae, strain B278a, gene pvdA [Pseudomonas syringae]
Natural substrates and products: L-ornithine + NADPH + H+ + O2 -> N5-hydroxy-L-ornithine + NADP+ + H2O (first step in pyoverdine biosynthesis) [Pseudomonas fluorescens, Pseudomonas putida, Burkholderia cepacia, Pseudomonas syringae, Ralstonia solanacearum, Pseudomonas aeruginosa]
Substrates and products: L-ornithine + NADPH + H+ + O2 -> N5-hydroxy-L-ornithine + NADP+ + H2O [Pseudomonas fluorescens, Pseudomonas putida, Burkholderia cepacia, Pseudomonas syringae, Ralstonia solanacearum, Pseudomonas aeruginosa]
Cofactors: FAD (required, functions between NADPH and enzyme) [Pseudomonas fluorescens, Pseudomonas putida, Burkholderia cepacia, Pseudomonas syringae, Ralstonia solanacearum, Pseudomonas aeruginosa]; NADPH [Pseudomonas fluorescens, Pseudomonas putida, Burkholderia cepacia, Pseudomonas syringae, Ralstonia solanacearum, Pseudomonas aeruginosa]
Expression: up-regulated (the enzyme expression is induced by iron) [Pseudomonas fluorescens, Pseudomonas putida, Burkholderia cepacia, Pseudomonas syringae, Ralstonia solanacearum]
Post-translational modification: flavoprotein [Pseudomonas fluorescens, Pseudomonas putida, Burkholderia cepacia, Pseudomonas syringae, Ralstonia solanacearum, Pseudomonas aeruginosa]
Variants: construction of diverse inactive truncation mutants, overview [Pseudomonas aeruginosa]
Subunits: immunochemical peptide mapping, molecular weights calculated for the truncated enzyme fragments, overview [Pseudomonas aeruginosa]
pI: pI values, calculated for the truncated enzyme fragments, overview [Pseudomonas aeruginosa]
Cloning: PvdA, DNA and amino acid sequence determination and analysis, sequence comparisons [Pseudomonas fluorescens, Pseudomonas putida, Burkholderia cepacia, Pseudomonas syringae, Ralstonia solanacearum]; PvdA, DNA and amino acid sequence determination and analysis, sequence comparisons, promoter activity analysis during cell growth. Recombinant expression of N-terminally His-tagged full-length and truncated wild-type and mutant enzymes in Escherichia coli strain M15 [Pseudomonas aeruginosa]
Purification: recombinant N-terminally His-tagged full-length and truncated wild-type and mutant enzymes from Escherichia coli strain M15 by nickel affinity chromatography [Pseudomonas aeruginosa]
Names used: L-ornithine-Ndelta-oxygenase [Pseudomonas fluorescens, Pseudomonas putida, Burkholderia cepacia, Pseudomonas syringae, Ralstonia solanacearum, Pseudomonas aeruginosa]; PvdA [Pseudomonas fluorescens, Pseudomonas putida, Burkholderia cepacia, Pseudomonas syringae, Ralstonia solanacearum, Pseudomonas aeruginosa]

Meneely, K.M.; Lamb, A.L. Biochemical characterization of a flavin adenine dinculeotide-dependent monooxygenase, ornithine hydroxylase from Pseudomonas aeruginosa, suggests a novel reaction mechanism (2007), Biochemistry, 46, 11930-11937.
Organisms: Pseudomonas aeruginosa
Natural substrates and products: L-lysine + NADPH + H+ + O2 -> L-lysine N6-oxide + NADP+ + H2O; L-ornithine + NADPH + H+ + O2 -> N5-hydroxy-L-ornithine + NADP+ + H2O; additional information; comment, then products: PvdA is the ornithine hydroxylase, which performs the first enzymatic step in preparation of hydroxamate siderophore derivatives, pyoverdin is the hydroxamate siderophore produced by the opportunistic pathogen under the iron-limiting conditions of the human host, overview. Poor activity with DL-2,3-diaminopropionic acid and D-ornithine, no activity with L-norleucine, 5-aminopentanoic acid, DL-2,4-diaminobutyric acid, and 1,4-diaminobutane, and no activity with NADH as cofactor, substrate specificity, overview (not stated)
Substrates and products: L-lysine + NADPH + H+ + O2 -> L-lysine N6-oxide + NADP+ + H2O; L-ornithine + NADPH + H+ + O2 -> N5-hydroxy-L-ornithine + NADP+ + H2O; L-ornithine + NADPH + H+ + O2 PvdA is highly specific for both substrate and coenzyme, PvdA/FAD forms a ternary complex with NADPH and ornithine for catalysis; products: N5-hydroxy-L-ornithine + NADP+ + H2O; PvdA is the ornithine hydroxylase, which performs the first enzymatic step in preparation of hydroxamate siderophore derivatives, pyoverdin is the hydroxamate siderophore produced by the opportunistic pathogen under the iron-limiting conditions of the human host, overview. Poor activity with DL-2,3-diaminopropionic acid and D-ornithine, no activity with L-norleucine, 5-aminopentanoic acid, DL-2,4-diaminobutyric acid, and 1,4-diaminobutane, and no activity with NADH as cofactor, substrate specificity, overview; products: (not stated); extending the side chain by one methylene group to L-lysine results in significant NADPH oxidation without formation of the hydroxylated product, indicating that the reaction is uncoupled; products: (not stated)
Cofactors: FAD dependent on; no activity with NADH as cofactor; NADPH dependent on
Inhibitors (-): 4-chloromercuribenzoate a mixed inhibitor with respect to ornithine; chloride mixed-type inhibitor with respect to ornithine, but a competitive inhibitor with respect to NADPH; L-lysine mixed-type inhibition
Localisation: soluble
Post-translational modification: flavoprotein
Subunits: monomer
Names used: ornithine hydroxylase; PvdA
KM (mM): Michaelis-Menten kinetics
Specific activity (µmol/min/mg): 0.321 L-ornithine hydroxylation; 0.534 NADPH oxidation
pH Optimum: 8
pH Range: 6 10

Meneely, K.M.; Barr, E.W.; Bollinger, J.M. Jr.; Lamb, A.L. Kinetic mechanism of ornithine hydroxylase (PvdA) from Pseudomonas aeruginosa: substrate triggering of O2 addition but not flavin reduction (2009), Biochemistry, 48, 4371-4376.
Organisms: Pseudomonas aeruginosa
Reaction and mechanism: L-ornithine + NADPH + H+ + O2 = N5-hydroxy-L-ornithine + NADP+ + H2O (binding of the hydroxylation target is not required to trigger reduction of flavin by NADPH, the reductive half-reaction proceeds in presence and absence of ornithine, reaction of O2 with FADH2 is accelerated 80fold by ornithine, ensuring coupling of NADPH and ornithine, C(4a)-hydroperoxyflavin intermediate, overview)
Natural substrates and products: L-ornithine + NADPH + H+ + O2 -> N5-hydroxy-L-ornithine + NADP+ + H2O (hydroxylation of the primary amine of ornithine in the initial step of the biosynthesis of siderophore pyoverdin)
Substrates and products: L-ornithine + NADPH + H+ + O2 -> N5-hydroxy-L-ornithine + NADP+ + H2O (hydroxylation of the primary amine of ornithine); H2O2 formation by NADPH oxidation in the absence of substrate in presence of FAD
Cofactors: flavin (FAD or FMN, required, the reduction of FAD is ornithine-independent); NADPH (H2O2 formation by NADPH oxidation in the absence of substrate in presence of FAD)
KM: kinetic mechanism of oxidative and reductive half-reactions, stopped-flow kinetics
Function: metabolism (the enzyme catalyzes the initial step of the biosynthesis of siderophore pyoverdin)
Post-translational modification: flavoprotein
pH optimum: 8 (assay at)
Temperature optimum: 22-24 °C (assay at)
Names used: ornithine hydroxylase; PvdA

Ambrosi, C.; Leoni, L.; Putignani, L.; Orsi, N.; Visca, P. Pseudobactin biogenesis, in the plant growth-promoting rhizobacterium Pseudomonas strain B10: Identification and functional analysis of the L-ornithine N5-oxygenase (psbA) gene (2000), J. Bacteriol., 182, 6233-6238.
Organisms: Pseudomonas sp., Pseudomonas sp. B10
Protein: Q9F8X0 (gene psbA) [Pseudomonas sp., Pseudomonas sp. B10]
Natural substrates and products: L-ornithine + NADPH + H+ + O2 -> N5-hydroxy-L-ornithine + NADP+ + H2O [Pseudomonas sp., Pseudomonas sp. B10]
Substrates and products: L-ornithine + NADPH + H+ + O2 -> N5-hydroxy-L-ornithine + NADP+ + H2O (the enzyme contains the FATGY signature in the putative substrate binding pocket) [Pseudomonas sp., Pseudomonas sp. B10]
Cofactors: FAD [Pseudomonas sp.]; NADPH [Pseudomonas sp.]
Metals and ions: Iron (the psbA expression is negatively controlled by iron) [Pseudomonas sp.]
Expression: down-regulated (the psbA expression is negatively controlled by iron) [Pseudomonas sp.]
Post-translational modification: flavoprotein [Pseudomonas sp.]
Variants: a PsbA-defective mutant B10CA1 is fully complemented by addition of L-ornithine N5-oxide, the mutant strain shows impaired synthesis of fluorescent pigment and hydroxamate nitrogen in iron-poor medium, as well as defective biosynthesis of both forms of pseudobactin and salicylate-based siderophores, Fe3+ transfer is impaired, phenotype, overview [Pseudomonas sp.]
Cloning: gene psbA, DNA and amino acid sequence determination and analysis, monocistronic gene [Pseudomonas sp.]
Names used: L-Orn N5-oxygenase [Pseudomonas sp.]; PsbA [Pseudomonas sp.]

Ge, L.; Seah, S.Y.K. Heterologous expression, purification, and characterization of an L-ornithine N5-hydroxylase involved in pyoverdine siderophore biosynthesis in Pseudomonas aeruginosa (2006), J. Bacteriol., 188, 7205-7210.
Organisms: Pseudomonas aeruginosa
Protein: gene pvdA
Natural substrates and products: L-ornithine + NADPH + H+ + O2 -> N5-hydroxy-L-ornithine + NADP+ + H2O
Substrates and products: L-ornithine + NADPH + H+ + O2 -> N5-hydroxy-L-ornithine + NADP+ + H2O (no activity with D-ornithine); the NADPH oxidase activity of the enzyme is tightly coupled to hydroxylamine formation
Cofactors: FAD (specific for); no activity with FMN and NADH; NADPH (specific for)
Activators (+): L-lysine (nonsubstrate activator stimulating NADPh oxidation 3.9fold at 2 mM causing H2O2 formation, overview); L-ornithine (activates 5fold)
Inhibitors (-): 5-aminopentanoic acid (competitive inhibition); L-2,4-diaminobutyrate (competitive inhibition); L-homoserine (competitive inhibition)
Ki: inhibition kinetics; 2.9 mM for 5-aminopentanoic acid (pH 8.0, 25°C, recombinant detagged enzyme); 3.1 mM for L-homoserine (pH 8.0, 25°C, recombinant detagged enzyme); 8.4 mM for L-2,4-diaminobutyrate (pH 8.0, 25°C, recombinant detagged enzyme)
KM: Michaelis-Menten steady-state kinetic analysis, overview; 0.0219 mM for FAD (pH 8.0, 25°C, recombinant detagged enzyme); 0.058 mM for L-ornithine (pH 8.0, 25°C, recombinant detagged enzyme); 0.16 mM for NADPH (pH 8.0, 25°C, recombinant detagged enzyme)
Specific activity: 0.24 µmol/min/mg (NADPH oxidase activity)
Function: physiological function (the enzyme is involved in pyoverdine siderophore biosynthesis, pyoverdine is required for acquiration of the essential iron from the host)
Post-translational modification: flavoprotein
Subunits: tetramer or pentamer (x * 51000, recombinant His-tagged enzyme, SDS-PAGE)
Molecular weight: 51000 Da (x * 51000, recombinant His-tagged enzyme, SDS-PAGE); 136600 Da (recombinant His-tagged enzyme, gel filtration)
pH optimum: 8
pH range: 6-9 (pH profile, overview)
Temperature optimum: 25 °C (assay at)
Cloning: gene pvdA, expression of His-tagged enzyme in Escherichia coli strain Rosetta2(DE3)
Purification: recombinant His-tagged enzyme from Escherichia coli strain Rosetta2(DE3) by nickel affinity chromatography, the tag is cleaved off by thrombin
Names used: L-ornithine N5-hydroxylase; PvdA

Imperi, F.; Putignani, L.; Tiburzi, F.; Ambrosi, C.; Cipollone, R.; Ascenzi, P.; Visca, P. Membrane-association determinants of the omega-amino acid monooxygenase PvdA, a pyoverdine biosynthetic enzyme from Pseudomonas aeruginosa (2008), Microbiology, 154, 2804-2813.
Organisms: Pseudomonas aeruginosa
Protein: gene pvdA
Cofactors: FAD (binding motif, overview); NADPH (binding motif, overview)
Localisation: inner membrane (the enzyme anchors in the inner membrane with its N-terminus, while the bulk of the enzyme is located in the cytosol, the transmembrane region overlaps the FAd binding site, membrane-association determinants of PvdA and analysis of membrane topology, overview)
Post-translational modification: flavoprotein
Variants: construction of PvdA-PhoA fusion protein mutantsa nd of a pvdA deletion mutant strain
Subunits: PvdA secondary structure and transmembrane region, overview
Cloning: expression of PvdA-PhoA fusion protein mutants in Escherichia coli strain LMG194
Names used: omega-amino acid monooxygenase; PvdA

Pohlmann, V.; Marahiel, M.A. delta-Amino group hydroxylation of L-ornithine during coelichelin biosynthesis (2008), Org. Biomol. Chem., 6, 1843-1848.
Organisms: Streptomyces coelicolor, Streptomyces coelicolor A3(2)
Protein: gene cchB [Streptomyces coelicolor, Streptomyces coelicolor A3(2)]
Natural substrates and products: L-ornithine + NADPH + H+ + O2 -> N5-hydroxy-L-ornithine + NADP+ + H2O [Streptomyces coelicolor, Streptomyces coelicolor A3(2)]
Substrates and products: L-ornithine + NADPH + H+ + O2 -> N5-hydroxy-L-ornithine + NADP+ + H2O (absolutely specific for L-ornithine) [Streptomyces coelicolor, Streptomyces coelicolor A3(2)]; no activity with D-ornithine, N5-formylornithine, L-lysine, L-glutamate, L-glutamine, L-valine, and the tetrapeptide D-Orn-D-Thr-L-Orn-D-Orn, the enzyme performs NADPH oxidation with formation of H2O2, substrate specificity, overview [Streptomyces coelicolor, Streptomyces coelicolor A3(2)]
Cofactors: FAD [Streptomyces coelicolor]; NADPH [Streptomyces coelicolor]
KM: Michaelis-Menten kinetics [Streptomyces coelicolor]
Function: physiological function (the enzyme is required for synthesis of the nonproteinogenic amino acids N5-hydroxyornithine and N5-hydroxyformylornithine, that are required for iron assembly by the organism) [Streptomyces coelicolor]
Post-translational modification: flavoprotein [Streptomyces coelicolor]
pH optimum: 8.5 [Streptomyces coelicolor]
pH range: 6-9.5 (activity range, pH profile) [Streptomyces coelicolor]
Temperature optimum: 25 °C (assay at) [Streptomyces coelicolor]
Cloning: gene cchB, overexpression of N-terminally thioredoxin-tagged enzyme in Escherichia coli strain BL21(DE3) [Streptomyces coelicolor]
Purification: recombinant N-terminally thioredoxin-tagged enzyme from Escherichia coli strain BL21(DE3) by nickel affinity chromatography [Streptomyces coelicolor]
Names used: CchB [Streptomyces coelicolor]

Robbel, L.; Helmetag, V.; Knappe, T.A.; Marahiel, M.A. Consecutive enzymatic modification of ornithine generates the hydroxamate moieties of the siderophore erythrochelin (2011), Biochemistry, 50, 6073-6080.
Organisms: Saccharopolyspora erythraea
Natural substrates and products: L-ornithine + NADPH + H+ + O2 -> N5-hydroxy-L-ornithine + NADP+ + H2O (the enzyme is involved in biosynthesis of N5-acetyl-N5-hydroxy-L-ornithine, a building block of the hydroxamate-type siderophore erythrochelin)
Substrates and products: L-ornithine + NADPH + H+ + O2 -> N5-hydroxy-L-ornithine + NADP+ + H2O
Cofactors: FAD (FAD-dependent enzyme); NADPH (no formation of N5-hydroxy-L-ornithine when NADH is utilized instead of NADPH as the reducing cosubstrate)
KM: 0.286 mM for L-ornithine (pH 8.0, 25°C)
kcat: 0.327 s-1 for L-ornithine (pH 8.0, 25°C)
kcat/KM: 1.14 mM-1 s-1 for L-ornithine (pH 8.0, 25°C)
pH optimum: 8 (assay at)
Temperature optimum: 25 °C (assay at)
Cloning: expression as His6-tagged protein in Escherichia coli
Names used: monooxygenase EtcB

Romero, E.; Fedkenheuer, M.; Chocklett, S,W.; Qi, J.; Oppenheimer, M.; Sobrado, P. Dual role of NADP(H) in the reaction of a flavin dependent N-hydroxylating monooxygenase (2012), Biochim. Biophys. Acta, 1824, 850-857.
Organisms: Aspergillus fumigatus
Protein: sidA (Q5SE95)
Substrates and products: L-ornithine + NADH + H+ + O2 -> N5-hydroxy-L-ornithine + NAD+ + H2O; L-ornithine + NADPH + H+ + O2 -> N5-hydroxy-L-ornithine + NADP+ + H2O; when the enzyme is reduced with NADPH and reacts with molecular oxygen, a C4a-hydroperoxyflavin intermediate is observed. When the enzyme is reduced with NADH, the intermediate is 2fold less stable. Steady-state kinetic isotope effect values for NADPH and NADH are 3 and 2 , respectively, due to differences in the rate of flavin reduction by these coenzymes. NADP+, and not NAD+, protects the enzyme from proteolysis, suggesting that it induces conformational changes upon binding
KM: 0.012 mM for NADPH (pH 7.5, 15°C); 0.1 mM for NADH (pH 7.5, 15°C)
kcat: 0.6 s-1 for NADPH (pH 7.5, 15°C); 0.73 s-1 for NADH (pH 7.5, 15°C)
kcat/KM: 10 mM-1 s-1 for NADH (pH 7.5, 15°C); 50 mM-1 s-1 for NADPH (pH 7.5, 15°C)
Function: physiological function (enzyme is essential for virulence)
Names used: SidA; siderophore A

Guillon, L.; El Mecherki, M.; Altenburger, S.; Graumann, P.L.; Schalk, I.J. High cellular organization of pyoverdine biosynthesis in Pseudomonas aeruginosa: clustering of PvdA at the old cell pole (2012), Environ. Microbiol., 14, 1982-1994.
Organisms: Pseudomonas aeruginosa
Natural substrates and products: L-ornithine + NADPH + H+ + O2 -> N5-hydroxy-L-ornithine + NADP+ + H2O (one of the initial enzymes in the biosynthetic pathway of pyoverdine I the major siderophore produced by Pseudomonas aeruginosa PAO1 to import iron)
Cofactors: NADPH
Localisation: membrane (a substantial amount of the enzyme is located in the membrane fraction. It is mainly clustered at the old cell pole of bacteria, indicating a polar segregation of the protein)

Frederick, R.E.; Mayfield, J.A.; DuBois, J.L. Regulated O2 activation in flavin-dependent monooxygenases (2011), J. Am. Chem. Soc., 133, 12338-12341.
Organisms: Aspergillus fumigatus
Substrates and products: L-ornithine + NADPH + H+ + O2 -> N5-hydroxy-L-ornithine + NADP+ + H2O
Activators (+): L-arginine (enhances the rate of O2 activation, allosteric regulator)
pH optimum: 8 (assay at)
Temperature optimum: 25 °C (assay at)
Names used: Af-OMO

Olucha, J.; Meneely, K.M.; Chilton, A.S.; Lamb, A.L. Two structures of an N-hydroxylating flavoprotein monooxygenase: ornithine hydroxylase from Pseudomonas aeruginosa (2011), J. Biol. Chem., 286, 31789-31798.
Organisms: Pseudomonas aeruginosa
Protein: pvdA (Q51548)
Substrates and products: L-ornithine + NADPH + H+ + O2 -> N5-hydroxy-L-ornithine + NADP+ + H2O
Cofactors: NADPH
Inhibitors (-): NADP+ (competitive inhibitor)
pH optimum: 8 (assay at)
Temperature optimum: 25 °C (assay at)
Crystal structure: crystal structures of the enzyme with FAD in oxidized (1.9 A resolution) and reduced (3.03 A resolution) states. Crystals are obtained through the hanging drop vapor diffusion method
Names used: PvdA

Shirey, C.; Badieyan, S.; Sobrado, P. Role of Ser-257 in the sliding mechanism of NADP(H) in the reaction catalyzed by the Aspergillus fumigatus flavin-dependent ornithine N5-monooxygenase SidA (2013), J. Biol. Chem., 288, 32440-32448.
Organisms: Aspergillus fumigatus
Protein: sidA (Q5SE95)
Substrates and products: L-ornithine + NADPH + H+ + O2 -> N5-hydroxy-L-ornithine + NADP+ + H2O
KM: 0.014 mM for NADPH (mutant S257A, O2 consumption assay, pH 7.5, 25°C); 0.017 mM for NADPH (wild-type, O2 consumption assay, pH 7.5, 25°C); 0.34 mM for NADPH (mutant S257A, hydroxylamine detection assay, pH 7.5, 25°C); 0.8 mM for NADPH (wild-type, hydroxylamine detection assay, pH 7.5, 25°C)
kcat: 0.12 s-1 for NADPH (mutant S257A, hydroxylamine detection assay, pH 7.5, 25°C); 0.45 s-1 for NADPH (wild-type, hydroxylamine detection assay, pH 7.5, 25°C); 0.6 s-1 for NADPH (wild-type, O2 consumption assay, pH 7.5, 25°C); 0.85 s-1 for NADPH (mutant S257A, O2 consumption assay, pH 7.5, 25°C)
kcat/KM: 0.34 mM-1 s-1 for NADPH (mutant S257A, hydroxylamine detection assay, pH 7.5, 25°C); 0.54 mM-1 s-1 for NADPH (wild-type, hydroxylamine detection assay, pH 7.5, 25°C); 14 mM-1 s-1 for NADPH (wild-type, O2 consumption assay, pH 7.5, 25°C); 40 mM-1 s-1 for NADPH (mutant S257A, O2 consumption assay, pH 7.5, 25°C)
Variants: S257A (the interaction between residue Ser257 and NADP(H) is essential for stabilization of the C4a-hydroperoxyflavin intermediate. Ser257 may function as a pivot point, allowing the nicotinamide of NADP+ to slide into position for stabilization of the C4a-hydroperoxyflavin)

Badieyan, S.; Bach, R.; Sobrado, P. Mechanism of N-hydroxylation catalyzed by flavin-dependent monooxygenases (2015), J. Org. Chem., 80, 2139-2147 .
Organisms: Aspergillus fumigatus, Aspergillus fumigatus Af293
Protein: sidA (E9QYP0) [Aspergillus fumigatus, Aspergillus fumigatus Af293]
Natural substrates and products: L-ornithine + NADPH + H+ + O2 -> N5-hydroxy-L-ornithine + NADP+ + H2O [Aspergillus fumigatus, Aspergillus fumigatus Af293]
Substrates and products: L-lysine + NADPH + H+ + O2 -> N6-hydroxy-L-lysine + NADP+ + H2O (substrate with lower efficiency compared to L-ornithine) [Aspergillus fumigatus, Aspergillus fumigatus Af293]
Cofactors: FAD [Aspergillus fumigatus]; NADPH [Aspergillus fumigatus]
Names used: flavin-dependent monooxygenase [Aspergillus fumigatus]; SidA [Aspergillus fumigatus]

Robinson, R.; Qureshi, I.A.; Klancher, C.A.; Rodriguez, P.J.; Tanner, J.J.; Sobrado, P. Contribution to catalysis of ornithine binding residues in ornithine N5-monooxygenase (2015), Arch. Biochem. Biophys., 585, 25-31 .
Organisms: Aspergillus fumigatus
Protein: sidA (E9QYP0)
Reaction and mechanism: L-ornithine + NADPH + H+ + O2 = N5-hydroxy-L-ornithine + NADP+ + H2O (sequential kinetic mechanism for SidA. The reaction is initiated by binding of NADPH to SidA with the flavin in its oxidized form (FADox). The rate-limiting step in the reaction is the stereospecific transfer of the pro-R-hydride equivalent from NADPH to yield reduced flavin (FADred) and NADP+. The FADred-NADP+ complex reacts with molecular oxygen forming the C4a-hydroperoxyflavin (FADOOH). In this complex, NADP+ is essential for stabilization of the FADOOH. After ornithine (Orn) binding, hydroxylation occurs very quickly. The last step in the reaction is the release of products)
Natural substrates and products: L-ornithine + NADPH + H+ + O2 -> N5-hydroxy-L-ornithine + NADP+ + H2O
Cofactors: NADPH (dependent on)
KM: Pre-steady-state kinetics and steady-state kinetics; 0.007 mM for NADPH (pH 7.5, 25°C, recombinant wild-type enzyme, O2 consumption assay); 0.01 mM for NADPH (pH 7.5, 25°C, recombinant mutant N323A, O2 consumption assay); 0.025 mM for NADPH (pH 7.5, 25°C, recombinant mutant S469A, O2 consumption assay); 0.06 mM for NADPH (pH 7.5, 25°C, recombinant mutant N293A, O2 consumption assay); 1 mM for L-ornithine (pH 7.5, 25°C, recombinant wild-type enzyme, ornithine hydroxylation assay); 1.1 mM for L-ornithine (pH 7.5, 25°C, recombinant wild-type enzyme, O2 consumption assay); 12 mM for L-ornithine (pH 7.5, 25°C, recombinant mutant N323A, ornithine hydroxylation assay); 15 mM for L-ornithine (pH 7.5, 25°C, recombinant mutant N323A, O2 consumption assay); 16 mM for L-ornithine (pH 7.5, 25°C, recombinant mutant N293A, ornithine hydroxylation assay); 18 mM for L-ornithine (pH 7.5, 25°C, recombinant mutant N293A, O2 consumption assay); 18 mM for L-ornithine (pH 7.5, 25°C, recombinant mutant S469A, ornithine hydroxylation assay); 21 mM for L-ornithine (pH 7.5, 25°C, recombinant mutant S469A, O2 consumption assay)
kcat: 0.11 s-1 for L-ornithine (pH 7.5, 25°C, recombinant mutant S469A, ornithine hydroxylation assay); 0.15 s-1 for L-ornithine (pH 7.5, 25°C, recombinant mutant S469A, O2 consumption assay); 0.5 s-1 for L-ornithine (pH 7.5, 25°C, recombinant mutant N323A, ornithine hydroxylation assay); 0.53 s-1 for L-ornithine (pH 7.5, 25°C, recombinant mutant N293A, ornithine hydroxylation assay); 0.59 s-1 for L-ornithine (pH 7.5, 25°C, recombinant wild-type enzyme, O2 consumption assay); 0.62 s-1 for L-ornithine (pH 7.5, 25°C, recombinant wild-type enzyme, ornithine hydroxylation assay); 0.88 s-1 for L-ornithine (pH 7.5, 25°C, recombinant mutant N293A, O2 consumption assay); 1.06 s-1 for L-ornithine (pH 7.5, 25°C, recombinant mutant N323A, O2 consumption assay)
kcat/KM: 0.006 mM-1 s-1 for L-ornithine (pH 7.5, 25°C, recombinant mutant S469A, O2 consumption assay); 0.006 mM-1 s-1 for L-ornithine (pH 7.5, 25°C, recombinant mutant S469A, ornithine hydroxylation assay); 0.033 mM-1 s-1 for L-ornithine (pH 7.5, 25°C, recombinant mutant N293A, O2 consumption assay); 0.033 mM-1 s-1 for L-ornithine (pH 7.5, 25°C, recombinant mutant N293A, ornithine hydroxylation assay); 0.042 mM-1 s-1 for L-ornithine (pH 7.5, 25°C, recombinant mutant N323A, O2 consumption assay); 0.042 mM-1 s-1 for L-ornithine (pH 7.5, 25°C, recombinant mutant N323A, ornithine hydroxylation assay); 0.62 mM-1 s-1 for L-ornithine (pH 7.5, 25°C, recombinant wild-type enzyme, O2 consumption assay); 0.62 mM-1 s-1 for L-ornithine (pH 7.5, 25°C, recombinant wild-type enzyme, ornithine hydroxylation assay); 6 mM-1 s-1 for NADPH (pH 7.5, 25°C, recombinant mutant S469A, O2 consumption assay); 15 mM-1 s-1 for NADPH (pH 7.5, 25°C, recombinant mutant N293A, O2 consumption assay); 84.3 mM-1 s-1 for NADPH (pH 7.5, 25°C, recombinant wild-type enzyme, O2 consumption assay); 110 mM-1 s-1 for NADPH (pH 7.5, 25°C, recombinant mutant N323A, O2 consumption assay)
Function: residue Asn323 interacts with the enzyme and also interacts with NADPH by forming a hydrogen bond with the nicotinamide ribose, residue K107 is important for catalytic activity. Asn323 thus facilitates ornithine binding at the expense of hindering flavin reduction
Variants: K107A (site-directed mutagenesis, inactive mutant); N293A (site-directed mutagenesis, the mutation leads to highly increased Km for L-ornithine compared to the wild-type); N323A (site-directed mutagenesis, the mutation leads to highly increased Km for L-ornithine compared to the wild-type, and to increased rate constant for flavin reduction by NADPH by 18fold); S469A (site-directed mutagenesis, the mutation leads to highly increased Km for L-ornithine compared to the wild-type)
pH optimum: 7.5 (assay at)
Temperature optimum: 25 °C (assay at)
Crystal structure: purified recombinant detagged enzyme mutant N323A complexed with NADP+ and ornithine, hanging drop vapor diffusion method and microseeding, mixing of mixing of 8 mg/ml SidA N323A mutant protein, preincubated with 1 mM NADP+ and 100 mM ornithine, with an equal volume of reservoir solution containing 0.1 M HEPES, pH 6.6, 1.86 M ammonium sulfate, and 1% v/v dioxane, X-ray diffraction structure determination and analysis at 2.10 A resolution
Cloning: gene sidA, recombinant expression of His6-tagged enzyme in Escherichia coli strain BL21(DE3)-T1
Purification: recombinant His6-tagged wild-type and mutant enzymes from Escherichia coli strain BL21(DE3)-T1 by affinity chromatography, proteolytic tag removal
Names used: ornithine N5-monooxygenase; SidA